Data on one enzyme class from the literature (BRENDA)
Reaction: dTDP-beta-L-rhamnose + alpha-D-Man-(1->2)-alpha-D-Man-(1->3)-alpha-D-Gal-PP-Und = dTDP + alpha-L-Rha-(1->2)-alpha-D-Man-(1->2)-alpha-D-Man-(1->3)-alpha-D-Gal-PP-Und

Function:
- physiological function (comparison of the Rfb gene cluster of group B strain LT2 and group D strain Ty2 reveals an 11.8 kb central region of limited similarity flanked by regions of high similarity in group C2 strain M67. Expression of the genes from the central region confers a group C2 O-antigen structure on a Salmonella LT2 partial deletion strain); Salmonella enterica subsp. enterica serovar Muenchen [Brown 1991]

Application:
- medicine (construction of bivalent vaccines for preventing both Salmonella typhimurium and Salmonella newport infections by using the aspartate semialdehyde dehydrogenase-based balanced-lethal vector-host system. The constructed plasmid pCZ11 carrying a subset of the Salmonella newport O-antigen gene cluster including the wzx-wbaR-wbaL-wbaQ-wzy-wbaW-wbaZ genes is introduced into Salmonella typhimurium. Upon deletion of the crp gene for attenuation purposes, BALB/c mice are orally immunized with the strains. Compared with a mock immunization, immunization with the vaccine strains induces significant serum IgG responses against both Salmonella typhimurium and Salmonella newport lipopolysaccharide); Salmonella enterica subsp. enterica serovar Newport [Zhao 2017]

Enzyme: EC 2.4.1.381: dTDP-Rha:alpha-D-Man-(1->3)-alpha-D-Gal diphosphoundecaprenol alpha-1,2-rahmnosyltransferase.
Class: Transferases > Glycosyltransferases > Hexosyltransferases
Synonyms: rfbQ, wbaQ
MetaCyc pathways: Salmonella enterica serotype O:8 O antigen biosynthesis
Protein:
- Salmonella enterica subsp. enterica serovar Newport, Salmonella enterica subsp. enterica serovar Muenchen, Salmonella enterica subsp. enterica serovar Muenchen M67 [Zhao 2017, Brown 1991]
Names used:
- rfbQ; Salmonella enterica subsp. enterica serovar Muenchen [Brown 1991]
- wbaQ; Salmonella enterica subsp. enterica serovar Newport [Zhao 2017]

References:
[Zhao 2017] Zhao, X.; Dai, Q.; Jia, R.; Zhu, D.; Liu, M.; Wang, M.; Chen, S.; Sun, K.; Yang, Q.; Wu, Y.; Cheng, A. Two novel Salmonella bivalent vaccines confer dual protection against two Salmonella serovars in mice (2017), Front. Cell. Infect. Microbiol., 7, 391 .
[Brown 1991] Brown, P.; Romans, L.; Reeves, P. Cloning of the rfb gene cluster of a group C2 Salmonella strain comparison with the rfb regions of groups B and D (1991), Mol. Microbiol., 5, 1873-1881 .